EC 2.7.7.27: glucose-1-phosphate adenylyltransferase (BRENDA) (part 7 of 15)
Reaction: ATP + alpha-D-glucose 1-phosphate = diphosphate + ADP-glucose
Cloning in Oryza sativa: survey of plant species and tissues from which cDNA sequences encoding the small and large subunit of ADPG pyrophosphorylase are available [Kleczkowski 1991]; the two transgenic lines RS1 and RS10 show strong expression of the Sh2r6hs transgene and increase seed weigth per plant 28 and 22%, respectively, whereas the lower expressers RS4, RS20 and RS22 average only an 8% increase in seed weigt per plant [Smidansky 2003]; gene AGPL1, DNA and amino acid sequence determination and analysis, expression analysis in different tissues, transient expression of rice isozymes in Zea mays protoplasts [Lee 2007]; gene AGPL2, DNA and amino acid sequence determination and analysis, expression analysis in different tissues, transient expression of rice isozymes in Zea mays protoplasts [Lee 2007]; gene AGPL3, DNA and amino acid sequence determination and analysis, expression analysis in different tissues, transient expression of rice isozymes in Zea mays protoplasts [Lee 2007]; gene AGPL4, DNA and amino acid sequence determination and analysis, expression analysis in different tissues, transient expression of rice isozymes in Zea mays protoplasts [Lee 2007]; gene AGPS1, DNA and amino acid sequence determination and analysis, expression analysis in different tissues, transient expression of rice isozymes in Zea mays protoplasts [Lee 2007]; gene AGPS2 a and b, DNA and amino acid sequence determination and analysis, transient expression of rice isozymes in Zea mays protoplasts [Lee 2007]; DNA and amino acid sequence determination and analysis, phylogenetic analysis, and determination and analysis of rates of evolution, the number of duplications in both large and small subunit genes and document changes in the patterns of AGPase evolution over time. The AGPase large subunit family occurs early in the history of land plants, while the earliest small subunit duplication occurs after the divergence of monocots and eudicots. The large subunit also has a larger number of gene duplications than does the small subunit, overview [Georgelis 2008a]; gene AGPase [Roesti 2007b]
Purification in Oryza sativa: partial, heat schock step at 60°C for 5 min [Sikka 2001]
Application in Oryza sativa: agriculture (genetic manipulation of enzyme to enhance rice seed yield and plant biomass) [Burger 2003]; agriculture (the transcripts of both subunits of the enzyme accumulate comparably during the initial phase of grain development suggesting their coordinated expression and dropped after 15 days post-anthesis in all the varieties. AGPase protein level remains unchanged after reaching the maximum in variety CoRH2 and continues to increase up to 20 days post-anthesis in the other four varieties, i.e. Jaya, GEB24 (indica), BSI 115 (japonica), Mahsuri) [Devi 2010]
Names used in Oryza sativa: ADP-glucose pyrophosphorylase [Ballicora 2004, Lee 2007, Georgelis 2008a, Nagai 2009]; ADPGlc PPase [Ballicora 2004]; AGP [Lee 2007]; AGPase [Georgelis 2008a, Roesti 2007b, Nagai 2009]; AGPL2 (large subunit) [Tuncel 2014]; AGPS2b (small subunit) [Tuncel 2014]

Protein in Arabidopsis thaliana: wild-type and starch-deficient mutant [Li 1992]; APS1 (P55228), ADG2 (P55229) (APS1 (P55228): small subunit; ADG2 (P55229): large subunit) [Zabawinski 2001]; APS1 (P55228), ADG2 (P55229), APL2 (P55230), APL3 (P55231), At2g21590 (Q9SIK1) (APS1 (P55228): APS1; ADG2 (P55229): APL1; APL2 (P55230): APL2; APL3 (P55231): APL3; At2g21590 (Q9SIK1): APL1) [Crevillen 2003]; studied in [Wang 1998, Crevillen 2005, Ballicora 2004, Lunn 2006, Chen 2007, Obana 2006, Georgelis 2008a]; generation of hybrid enzymes using Solanum tuberosum large subunit and Arabidopsis thaliana small subunit and vice versa [Ventriglia 2007]; APS1 (P55228), ADG2 (P55229), APL2 (P55230), APL3 (P55231), At2g21590 (Q9SIK1) (APS1 (P55228): APS1; two genes encode small subunits APS1 and APS2, and four large subunits APL1-APL4; ADG2 (P55229): APL1; two genes encode small subunits APS1 and APS2, and four large subunits APL1-APL4; APL2 (P55230): APL2; two genes encode small subunits APS1 and APS2, and four large subunits APL1-APL4; APL3 (P55231): APL3; two genes encode small subunits APS1 and APS2, and four large subunits APL1-APL4; At2g21590 (Q9SIK1): APL4; two genes encode small subunits APS1 and APS2, and four large subunits APL1-APL4) [Ventriglia 2008]; APS1 (P55228) (small subunit) [Haedrich 2011, Haedrich 2012]; APS1 (P55228), ADG2 (P55229) (P55228 i.e. small subunit APS1, P55229 i.e. large subunit ADG2) [Mugford 2014]
Natural substrates and products in Arabidopsis thaliana: ATP + alpha-D-glucose 1-phosphate -> diphosphate + ADP-glucose [Zabawinski 2001]; ATP + alpha-D-glucose 1-phosphate -> diphosphate + ADP-glucose (key regulatory enzyme of starch biosynthesis) [Wang 1998]; ATP + alpha-D-glucose 1-phosphate -> diphosphate + ADP-glucose (different large subunit isoforms allow the enzyme to be efficiently regulated according to the metabolic situation and the starch necessities of a tissue. In source tissues, ADP-glucose diphosphorylase would be finely regulated by the 3-phosphoglycerate/phosphate ratio, whereas in sink tissues, the enzyme would be dependent on the availability of substrates for starch synthesis) [Crevillen 2005]; ATP + alpha-D-glucose 1-phosphate -> diphosphate + ADP-glucose (first committed step in synthesis of ADP-glucose) [Ballicora 2004]; ATP + alpha-D-glucose 1-phosphate <=> ADP-D-glucose + diphosphate [Chen 2007, Ventriglia 2008]; ADP-glucose pyrophosphorylase catalyzes a rate-limiting step in starch synthesis [Georgelis 2008a]; ADP-Glc PPase catalyzes the first committed step in starch biosynthesis [Ventriglia 2008]
Substrates and products in Arabidopsis thaliana: ATP + alpha-D-glucose 1-phosphate -> diphosphate + ADP-glucose (no substrate are alpha-D-mannose 1-phosphate or alpha-D-galactose 1-phosphate) [Li 1992]; ATP + alpha-D-glucose 1-phosphate -> diphosphate + ADP-glucose [Crevillen 2003, Wang 1998, Crevillen 2005, Ballicora 2004]; ATP + alpha-D-glucose-1-phosphate -> diphosphate + ADP-glucose [Obana 2006]
Metals and ions in Arabidopsis thaliana: Mg2+ (requirement) [Li 1992]; Mg2+ [Chen 2007]
Activators (+) in Arabidopsis thaliana: 3-phosphoglycerate (allosteric activation) [Li 1992]; 3-phosphoglycerate (activation) [Li 1992]; 3-phosphoglycerate (kinetic study and comparison of activation of recombinant enzymes, the activation is more drastic for recombinant enzyme APS1/APL1) [Crevillen 2003]; 3-phosphoglycerate [Ballicora 2004, Ventriglia 2008]; 3-phosphoglycerate (in leaves 2fold, DTT abolishes the activation at 5 mM) [Chen 2007]; 3-phosphoglycerate (generation of hybrid enzymes using Solanum tuberosum large subunit and Arabidopsis thaliana small subunit. Hybrid potato small subunit with Arabidopsis large subunit APL1 is extremely sensitive against 3-phosphoglycerate and phosphate, while hybrid potato small subunit with Arabidosis large subunit APL2 is rather insensitive to both) [Ventriglia 2007]; 3-phosphoglycerate (wild-type, half-maximal activation at 0.016 mM, mutant A33K, at 0.0055 mM, mutant G96N, at 0.0064 mM, mutant A33K/G96N, at 0.0066 mM) [Obana 2006]
Inhibitors (-) in Arabidopsis thaliana: phosphate (kinetic study and comparison of activation of recombinant enzymes, the inhibition is more drastic for recombinant enzyme APS1/APL1; kinetic study and comparison of activation of recombinant enzymes, the inhibition is more drastic for recombinant enzyme APS1/APL1; kinetic study and comparison of activation of recombinant enzymes, the inhibition is more drastic for recombinant enzyme APS1/APL1; kinetic study and comparison of activation of recombinant enzymes, the inhibition is more drastic for recombinant enzyme APS1/APL1; kinetic study and comparison of activation of recombinant enzymes, the inhibition is more drastic for recombinant enzyme APS1/APL1) [Crevillen 2003]; phosphate [Ballicora 2004]; dithiothreitol (in presence of 3-phophoglycerate, decrease of acitivity) [Chen 2007]; phosphate (wild-type, 50% inhibition at 0.044 mM, mutant A33K, 50% inhibition at 0.043 mM, mutant G96N, 50% inhibition at 0.054 mM, mutant A33K/G96N, 50% inhibition at 0.268 mM, all in presence of 3-phosphoglycerate in at concentration of halfmaximal activation) [Obana 2006]
KM in Arabidopsis thaliana: kinetic study [Li 1992]; 0.019 mM for alpha-D-glucose 1-phosphate (pH 7.9, APS1/APL1 in presence of 0.1 mM 3-phosphoglycerate) [Crevillen 2003]; 0.052 mM for alpha-D-glucose 1-phosphate (pH 7.9, APS1/APL3 in presence of 2 mM 3-phosphoglycerate) [Crevillen 2003]; 0.06 mM for alpha-D-glucose 1-phosphate (pH 7.9, APS1/APL4 in presence of 1 mM 3-phosphoglycerate) [Crevillen 2003]; 0.067 mM for ATP (pH 7.9, APS1/APL1 in presence of 0.1 mM 3-phosphoglycerate) [Crevillen 2003]; 0.076 mM for alpha-D-glucose 1-phosphate (pH 7.9, homotetramer APS1 in presence of 20 mM 3-phosphoglycerate) [Crevillen 2003]; 0.085 mM for alpha-D-glucose 1-phosphate (pH 7.9, APS1/APL2 in presence of 4 mM 3-phosphoglycerate) [Crevillen 2003]; 0.094 mM for ATP (pH 7.9, APS1/APL3 in presence of 2 mM 3-phosphoglycerate) [Crevillen 2003]; 0.118 mM for ATP [Crevillen 2003]; 0.118 mM for ATP (pH 7.9, APS1/APL4 in presence of 1 mM 3-phosphoglycerate) [Crevillen 2003]; 0.42 mM for ATP (pH 7.9, homotetramer APS1 in presence of 20 mM 3-phosphoglycerate) [Crevillen 2003]; 0.57 mM for ATP (pH 7.9, APS1/APL2 in presence of 4 mM 3-phosphoglycerate) [Crevillen 2003]; 0.041 mM for alpha-D-glucose-1-phosphate (mutant A33K, pH 7.5) [Obana 2006]; 0.052 mM for ATP (mutant G96N, pH 7.5) [Obana 2006]; 0.055 mM for ATP (mutant A33K/G96N, pH 7.5) [Obana 2006]; 0.055 mM for alpha-D-glucose-1-phosphate (mutant G96N, pH 7.5) [Obana 2006]; 0.056 mM for ATP (mutant A33K, pH 7.5) [Obana 2006]; 0.063 mM for alpha-D-glucose-1-phosphate (mutant A33K/G96N, pH 7.5) [Obana 2006]; 0.073 mM for ATP (wild-type, pH 7.5) [Obana 2006]; 0.083 mM for alpha-D-glucose-1-phosphate (wild-type, pH 7.5) [Obana 2006]; wild-type and mutant kinetics, forward and reverse reaction directions [Ventriglia 2008]
Specific activity in Arabidopsis thaliana: 2.5 µmol/min/mg (recombinant enzyme APS2 plus APL3) [Crevillen 2003]; 3.7 µmol/min/mg (recombinant enzyme APS2 plus APL1) [Crevillen 2003]; 5 µmol/min/mg (recombinant enzyme APS1 plus APL2) [Crevillen 2003]; 16 µmol/min/mg (recombinant enzyme, homotetramer APS1) [Crevillen 2003]; 17 µmol/min/mg (recombinant enzyme APS1 plus APL4) [Crevillen 2003]; 0.0021 µmol/min/mg (wild-type APS1, forward reaction) [Ventriglia 2008]
Function in Arabidopsis thaliana: physiological function (adjustment of starch synthesis to daylength was compromised in plants expressing a deregulated bacterial AGPase in place of the endogenous AGPase and in plants containing mutant forms of the endogenous AGPase with altered allosteric regulatory properties. If growth at night is low, as in short days, there is a delay before growth recovers during the next day, leading to accumulation of sucrose and stimulation of starch synthesis via activation of AGPase. If growth at night is fast, photosynthate is used for growth at the start of the day, sucrose does not accumulate, and starch synthesis is not upregulated) [Mugford 2014]
Localisation in Arabidopsis thaliana: chloroplast [Mugford 2014]
Source tissue in Arabidopsis thaliana: leaf [Li 1992, Crevillen 2003, Wang 1998, Ballicora 2004, Chen 2007, Obana 2006, Haedrich 2012, Mugford 2014]; vascular tissue [Crevillen 2003]; leaf (ApL1, ApL2 and ApL3 transcripts are localized in the mesophyll and vasular companion cells) [Crevillen 2005]
Variants in Arabidopsis thaliana: coexpression of the small subunit APS1 with the different large subunits APL1, APL2, APL3 and APL4, results in heterotetramers with different regulatory and kinetic properties, APS1/APL1 shows the highest affinity for the substrates and the highest sensitivity to the allosteric effectors [Crevillen 2003]; generation of hybrid enzymes using Solanum tuberosum large subunit and Arabidopsis thaliana small subunit and vice versa using different arabidospsis large subunit isoforms. Hybrid potato small subunit with Arabidopsis large subunit APL1 is extremely sensitive against 3-phosphoglycerate and phosphate, while hybrid potato small subunit with Arabidosis large subunit APL2 is rather insensitive to both [Ventriglia 2007]; A33K (mutation in leaf-specific large subunit ApL1, little effect on affinity of holoenzyme for substrates) [Obana 2006]; A33K/G96N (mutation in leaf-specific large subunit ApL1, little effect on affinity of holoenzyme for substrates. Double mutant is less susceptible for inhibition by phosphate and shows increased sensitivity to 3-phosphoglycerate) [Obana 2006]; G96N (mutation in leaf-specific large subunit ApL1, little effect on affinity of holoenzyme for substrates) [Obana 2006]; K267R (site-directed mutagenesis, co-expression of the wild-type APS1 subunit with mutated APL2K267R subunit produces enzymes with altered alpha-D-glucose-1-phosphate S0.5) [Ventriglia 2008]; K271R (site-directed mutagenesis, co-expression of the wild-type APS1 subunit with mutated APL1K71R subunit produces enzymes with altered alpha-D-glucose-1-phosphate S0.5) [Ventriglia 2008]; construction of a T-DNA mutant of APS1, aps1, that is starchless, lacks ADP-Glc PPase activity, APS1 mRNA, and APS1 protein, and is late flowering in long days. Transgenic lines of the aps1 mutant, expressing an inactivated form of APS1, recovered the wild-type phenotype, indicating that APL1 and APL2 have catalytic activity and may contribute to ADP-Glc synthesis in planta [Ventriglia 2008]; mutation of alpha-D-glucose 1-phosphate binding site affects APL1- and APL2-dependent activity [Ventriglia 2008]; A114T 14% of wild-type activity [Haedrich 2011]; D349N 49% of wild-type activity [Haedrich 2011]; G118D 43% of wild-type activity [Haedrich 2011]; G284D 82% of wild-type activity [Haedrich 2011]; G284S 109% of wild-type activity [Haedrich 2011]; G98E 30% of wild-type activity [Haedrich 2011]; L106F 68% of wild-type activity [Haedrich 2011]; L142F 83% of wild-type activity [Haedrich 2011]
Variants in Arabidopsis thaliana: use of TILLING, i.e.Targeting Induced Local Lesions IN Genomes, of a chemically mutagenised population of plants to identify novel mutations in the APS1 gene, and high throughput measurements using a robotised cycling assay [Haedrich 2011]; P105S 33% of wild-type activity [Haedrich 2011]; R102H 30% of wild-type activity [Haedrich 2011]; R246Q 106% of wild-type activity [Haedrich 2011]; R260H 118% of wild-type activity [Haedrich 2011]; R306K 90% of wild-type activity [Haedrich 2011]; V52I 93% of wild-type activity [Haedrich 2011]; C81S (mutation in small subunit APS1. Substitution of Cys81 by serine prevents small subunit APS1 dimerization. Cys81 is both necessary and sufficient for dimerization of APS1. Compared to control plants, the C81S lines have higher levels of ADP-glucose and maltose, and either increased rates of starch synthesis or a starch-excess phenotype, depending on the daylength. APS1 protein levels are five- to tenfold lower than in control plants) [Haedrich 2012]; complementation of an aps1 null mutant with a series of constructs containing a full-length APS1 gene encoding either the wild-type APS1 protein or mutated forms in which one of the five cysteine residues is replaced by serine. Substitution of Cys81 by serine prevents small subunit APS1 dimerization, whereas mutation of the other cysteines had no effect [Haedrich 2012]
Subunits in Arabidopsis thaliana: heterotetramer (x * 48000 + x * 54000, wild-type, SDS-PAGE) [Li 1992]; homotetramer [Li 1992]; the presence of functional small subunits is required for large subunit stability [Wang 1998]; six Arabidopsis thaliana ADP-glucose pyrophosphorylase-encoding genes (two small subunits, ApS1 and ApS2, and four large subunits, ApL1ApL4) studied. Based on mRNA expression, ApS1 is the main small subunit or catalytic isoform responsible for ADP-glucose diphosphorylase activity in all tissues of the plant. Large subunits play a regulatory role. ApL1 is the main large subunit in source tissues, whereas ApL3 and, to a lesser extent, ApL4 are the main isoforms present in sink tissues [Crevillen 2005]; heterotetramer [Ballicora 2004]; tetramer (AGPase is a heterotetramer comprised of two identical large and two identical small subunits in plants) [Georgelis 2008a]; tetramer (heterotetramer alpha2beta2 consisting of two small and two large subunits, APL1 and APL2, besides their regulatory role, have catalytic activity) [Ventriglia 2008]
Molecular weight in Arabidopsis thaliana: 48000 Da (x * 48000 + x * 54000, wild-type, SDS-PAGE) [Li 1992]; 54000 Da (x * 48000 + x * 54000, wild-type, SDS-PAGE) [Li 1992]; 210000 Da (gel filtration) [Li 1992]; amino acid composition and comparison [Zabawinski 2001, Crevillen 2003]
pH optimum in Arabidopsis thaliana: 8 (assay at) [Chen 2007]
Temperature optimum in Arabidopsis thaliana: 37 °C (assay at) [Chen 2007]
Thermal stability in Arabidopsis thaliana: 65 °C (purification of heterotetramers formed by small subunit APS1 with any of the large subunits APL1, APL2, APL3, or APL4 involves a 5 min/65°C heat treatment step) [Crevillen 2003]; 70 °C (purification of homotetramer APS1 involves a 5 min/70°C heat treatment step) [Crevillen 2003]
Storage in Arabidopsis thaliana: -80°C, stable for at least 3 months [Crevillen 2003]
Cloning in Arabidopsis thaliana: six genes coding for enzyme isoforms, two small and four large subunits are cloned and expressed in Escherichia coli [Crevillen 2003]; ADG1 encodes the small subunit, ADG2 encodes the large subunit [Wang 1998]; DNA and amino acid sequence determination and analysis, phylogenetic analysis, and determination and analysis of rates of evolution, the number of duplications in both large and small subunit genes and document changes in the patterns of AGPase evolution over time. The AGPase large subunit family occurs early in the history of land plants, while the earliest small subunit duplication occurs after the divergence of monocots and eudicots. The large subunit also has a larger number of gene duplications than does the small subunit, overview [Georgelis 2008a]; apl1, DNA and amino acid determination and analysis, expression in Escherichia coli [Ventriglia 2008]; apl2, DNA and amino acid determination and analysis, expression in Escherichia coli [Ventriglia 2008]; apl3, DNA and amino acid determination and analysis, expression in Escherichia coli [Ventriglia 2008]; apl4, DNA and amino acid determination and analysis, expression in Escherichia coli [Ventriglia 2008]; aps1, DNA and amino acid determination and analysis, expression in Escherichia coli [Ventriglia 2008]
Purification in Arabidopsis thaliana: partial [Li 1992]; partial, recombinant enzymes, heat treatment step of heterotetramers formed by small subunit APS1 with any of the large subunits APL1, APL2, APL3 or APL4 at 65°C and of homotetramer APS1 at 70°C, only fractions that show activity at two concentrations of activator 3-phosphoglycerate, 0.5 and 10 mM are pooled [Crevillen 2003]
Renaturation in Arabidopsis thaliana: inhibition of enzyme by dithiothreitol is prevented by pre- or by coincubation with 3-phophoglycerate, but incubation of already inhibited enzyme with 3-phophoglycerate may not reverse the inhibition [Chen 2007]
Application in Arabidopsis thaliana: agriculture (raising sugar levels in plants is accompanied by increases in the level of trehalose 6-phosphate, redox activation of glucose 1-phosphate adenylyltransferase and the stimulation of starch synthesis in vivo. trehalose 6-phopshate acts as a signalling metabolite of sugar status) [Lunn 2006]
Names used in Arabidopsis thaliana: ADP-glucose pyrophosphorylase [Crevillen 2005, Ballicora 2004, Chen 2007, Georgelis 2008a, Ventriglia 2008]; ADPGlc PPase [Ballicora 2004]; AGPase [Chen 2007, Georgelis 2008a]; ADP-Glc PPase [Ventriglia 2008]; APS1 [Haedrich 2011, Haedrich 2012, Mugford 2014]; ADG2 [Mugford 2014]

Protein in Triticum aestivum: wheat [Preiss 1978, Tetlow 2003]; AGP-L (P12299), AGP-S (P30523) (AGP-L (P12299): wheat, large subunit; AGP-S (P30523): wheat, small subunit) [Crevillen 2003]; AGP-L (P12299) (wheat) [Gomez-Casati 2002]; AGP-S (P30523) [Johnson 2003]; studied in [Ballicora 2004, Chen 2007, Lohot 2010]; cv. Hi-Line [Meyer 2007]; cultivar BY535 with a high starch content and culitvar JM20 with a low starch content [Dai 2010]; AGP-L (P12299), AGP-S (P30523) (AGP-L (P12299): large subunit; AGP-S (P30523): small subunit) [Danishuddin 2011]; AGP-S (P30523) (small subunit) [Sarma 2014]
Natural substrates and products in Triticum aestivum: ATP + alpha-D-glucose 1-phosphate <=> diphosphate + ADP-glucose (first unique reaction in synthesis of alpha-1,4-glucosidic linkage) [Preiss 1978]; ATP + alpha-D-glucose 1-phosphate <=> diphosphate + ADP-glucose (one of the main regulatory steps in starch biosynthesis in plants) [Preiss 1978]; ATP + alpha-D-glucose 1-phosphate <=> diphosphate + ADP-glucose (major regulated step in the bacterial glycogen biosynthesis pathway) [Preiss 1978]; ATP + alpha-D-glucose 1-phosphate -> diphosphate + ADP-glucose (first committed step in synthesis of ADP-glucose) [Ballicora 2004]; ATP + alpha-D-glucose 1-phosphate <=> ADP-D-glucose + diphosphate [Chen 2007]
Substrates and products in Triticum aestivum: ATP + alpha-D-glucose 1-phosphate <=> diphosphate + ADP-glucose [Preiss 1978]; ATP + alpha-D-glucose 1-phosphate -> diphosphate + ADP-glucose [Crevillen 2003, Gomez-Casati 2002, Tetlow 2003, Johnson 2003, Ballicora 2004]
Metals and ions in Triticum aestivum: Mg2+ (requirement) [Preiss 1978]; Mg2+ [Chen 2007]
Activators (+) in Triticum aestivum: 1,6-Hexanediol bisphosphate (activation) [Preiss 1978]; 2-keto-3-deoxy phosphogluconate (activation) [Preiss 1978]; 2-oxobutyrate (slight activation, pyruvate analog) [Preiss 1978]; 3-phosphoglycerate (activation) [Preiss 1978]; 3-phosphoglycerate (pH-dependent) [Preiss 1978]; D-fructose 1,6-bisphosphate (allosteric activator) [Preiss 1978]; D-fructose 6-phosphate (activation) [Preiss 1978]; D-ribose 5-phosphate (D-fructose 6-phosphate analog) [Preiss 1978]; deoxyribose 5-phosphate (activation, D-fructose 6-phosphate analog) [Preiss 1978]; glyceraldehyde 3-phosphate [Preiss 1978]; Hydroxypyruvate (slight activation, pyruvate analog) [Preiss 1978]; NADPH [Preiss 1978]; phosphoenolpyruvate (activation) [Preiss 1978]; pyridoxal 5'-phosphate (activation) [Preiss 1978]; pyridoxal 5'-phosphate (allosteric activator) [Preiss 1978]; sedoheptulose 1,7-diphosphate (activation) [Preiss 1978]; 3-phosphoglycerate (activation of leaf enzyme, however endosperm enzyme only, when phosphate, ADP or fructose 1,6-bisphosphate are present) [Gomez-Casati 2002]; D-fructose 1,6-bisphosphate (activation of leaf enzyme, inhibition of endosperm enzyme) [Gomez-Casati 2002]; D-fructose 6-phosphate (activation of leaf enzyme, no influence on endosperm enzyme) [Gomez-Casati 2002]; phosphoenolpyruvate [Gomez-Casati 2002]; 3-phosphoglycerate (only 2fold stimulation at 15 mM 3-phosphoglycerate) [Tetlow 2003]; 3-phosphoglycerate [Ballicora 2004]; 3-phosphoglycerate (in leaves 2fold, DTT abolishes the activation at 5 mM) [Chen 2007]; peak of activities at the 28th day post anthesis, higher activity in the cultivar with a high starch content [Dai 2010]
Inhibitors (-) in Triticum aestivum: ADP (allosteric inhibitor; not) [Preiss 1978]; AMP (allosteric inhibitor; kinetics; not) [Preiss 1978]; phosphate (allosteric inhibitor; kinetics; plants, algae, cyanobacteriae) [Preiss 1978]; phosphoenolpyruvate [Preiss 1978]; trehalose phosphate [Preiss 1978]; ADP (inhibition of endosperm enzyme, not leaf enzyme) [Gomez-Casati 2002]; D-fructose 6-phosphate (only endosperm enzyme is inhibited, activation of leaf enzyme) [Gomez-Casati 2002]; phosphate (phosphate inhibits leaf and endosperm enzymes, 3-phosphoglycerate and D-fructose 6-phosphate reverse endosperm inhibition) [Gomez-Casati 2002]; phosphate (plastidial isoform of endosperm not sensitive at physiological concentrations of phosphate) [Tetlow 2003]; phosphate [Ballicora 2004]
Ki in Triticum aestivum: 0.025 mM for phosphate (pH 8.0, in absence of 0.25 mM 3-phosphoglycerate) [Gomez-Casati 2002]; 0.2 mM for phosphate (leaf enzyme in absence of 3-phosphoglycerate) [Gomez-Casati 2002]; 0.7 mM for phosphate (endosperm enzyme in absence of 3-phosphoglycerate) [Gomez-Casati 2002]; 0.91 mM for phosphate (endosperm enzyme in presence of 0.25 mM 3-phosphoglycerate) [Gomez-Casati 2002]; 1.52 mM for phosphate (endosperm enzyme in presence of 1 mM 3-phosphoglycerate) [Gomez-Casati 2002]; 2.49 mM for phosphate (endosperm enzyme in presence of 5 mM 3-phosphoglycerate) [Gomez-Casati 2002]
KM in Triticum aestivum: kinetic study [Preiss 1978]; effect of activators on substrate kinetic parameters of bacterial enzymes [Preiss 1978]
Specific activity in Triticum aestivum: the amount of enzyme activity is higher in endosperm than in leaves fresh tissue [Gomez-Casati 2002]; 2.4 µmol/min/mg (endosperm enzyme) [Gomez-Casati 2002]; 58.5 µmol/min/mg (leaf enzyme) [Gomez-Casati 2002]
Function in Triticum aestivum: metabolism (starch synthesis) [Dai 2010]; physiological function highly significant correlation of enzyme activity with starch accumulation and grain growth in wheat under normal sowing, but not so under late sowing. Genotypic differences in the sensitivity to allosteric effectors are observed [Lohot 2010]
Localisation in Triticum aestivum: chloroplast [Gomez-Casati 2002, Sarma 2014]; amyloplast (between 7% and 40% of the enzyme during 8 - 30 days post anthesis) [Tetlow 2003]; cytosol [Tetlow 2003]; amyloplast [Sarma 2014]
Source tissue in Triticum aestivum: endosperm [Preiss 1978, Crevillen 2003, Gomez-Casati 2002, Tetlow 2003, Johnson 2003]; germ [Preiss 1978]; leaf [Preiss 1978, Gomez-Casati 2002, Ballicora 2004, Chen 2007]; seed [Preiss 1978, Gomez-Casati 2002]
Variants in Triticum aestivum: the modified maize AGP large subunit sequence Sh2r6hs encodes a subunit with increased AGP activity leading to plants with increased seed yield, and plant size, phenotypes of transgenic plants, overview [Meyer 2007]
Subunits in Triticum aestivum: heterotetramer (leaf: x * 51000 + x * 54000, endosperm: x * 52000 + x * 53000, SDS-PAGE) [Gomez-Casati 2002]; the large subunit is the major form in whole cell extracts and the small subunit is enriched in plastidial preparation [Tetlow 2003]; heterotetramer [Ballicora 2004]; heterotetramer (2 * 56104, small subunit, plus 2 * x, large subunit, calculated and miolecular modeling) [Sarma 2014]
Molecular weight in Triticum aestivum: amino acid composition and comparison [Crevillen 2003]; 51000 Da (leaf: x * 51000 + x * 54000, endosperm: x * 52000 + x * 53000, SDS-PAGE) [Gomez-Casati 2002]; 52000 Da (leaf: x * 51000 + x * 54000, endosperm: x * 52000 + x * 53000, SDS-PAGE) [Gomez-Casati 2002]; 53000 Da (leaf: x * 51000 + x * 54000, endosperm: x * 52000 + x * 53000, SDS-PAGE) [Gomez-Casati 2002]; 54000 Da (leaf: x * 51000 + x * 54000, endosperm: x * 52000 + x * 53000, SDS-PAGE) [Gomez-Casati 2002]; 210000 Da (endosperm enzyme) [Gomez-Casati 2002]; 52417 Da [Sarma 2014]
pH optimum in Triticum aestivum: 8 (assay at) [Chen 2007]
Temperature optimum in Triticum aestivum: 37 °C (assay at) [Chen 2007]
pI in Triticum aestivum: 6.1 (endosperm enzyme, isoelectric focusing) [Gomez-Casati 2002]; 6.6 (calculated) [Sarma 2014]
Thermal stability in Triticum aestivum: 60 °C (leaf enzyme remains stable after 5 min heating at 60°C, the heat treatment of endosperm enzyme results in 95% loss of activity) [Gomez-Casati 2002]
Stability in Triticum aestivum: endosperm enzyme stability is increased by ammonium sulfate, as a supernatant of 30% saturing retains 50% of the activity after 5 min heating at 60°C, by additionally polyethylenegycol retains 70% of enzyme activity [Gomez-Casati 2002]
Storage in Triticum aestivum: -20°C, purified endosperm enzyme, 20% loss of activity after 1 month [Gomez-Casati 2002]; -20°C, purified leaf enzyme, stable for at least 3 months [Gomez-Casati 2002]; 4°C, endosperm extract, 6-8 h, 50% loss of activity [Gomez-Casati 2002]
Crystal structure in Triticum aestivum: homology modeling of enzyme. In a heterodimeric structure, fifteen amino acids of the small subunit are able to make hydrophobic contacts with seventeen amino acids of the large subunit. A decrease in the solvent accessible surface area in the amino acids involved in interaction is also reported. Residues involved in hydrogen bonding are Thr422, Arg420, Ser259, Glu241, Gln113, and Gln70 of the small subunit to Met138, Gly47, Ser306, Ile311, Glu286 and Lys291 of the large subunit, respectively [Danishuddin 2011]; comparison of three-dimensional structure, substrate, and inhibitor binding specificity of AGPase small subunit from Oryza sativa ssp. japonica, Hordeum vulgare, and Triticum aestivum. Rearrangements of secondary structure elements, substrate, and inhibitor binding residues are strongly conserved and follow common folding pattern and orientation within monocot and dicot crop plants displaying a similar mode of allosteric regulation and catalytic mechanism [Sarma 2014]

References:
[Li 1992] Li, L.; Preiss, J. Characterization of ADPglucose pyrophosphorylase from a starch-deficient mutant of Arabidopsis thaliana (1992), Carbohydr. Res., 227, 227-239.
[Kleczkowski 1991] Kleczkowski, L.A.; Villand, P.; Lönneborg, A.; Olsen O.A.; Lüthi, E. Plant ADP-glucose pyrophosphoylase - recent advances and biotechnological perspectives (1991), Z. Naturforsch. C, 46c, 605-612.
[Preiss 1978] Preiss, J. Regulation of adenosine diphosphate glucose pyrophosphorylase (1978), Adv. Enzymol. Relat. Areas Mol. Biol., 46, 317-381.
[Zabawinski 2001] Zabawinski, C.; Van Den Koornhuyse, N.; D'Hulst, C.; Schlichting, R.; Giersch, C.; Delrue, B.; Lacroix, J.M.; Preiss, J.; Ball, S. Starchless mutants of Chlamydomonas reinhardtii lack the small subunit of a heterotetrameric ADP-glucose pyrophosphorylase (2001), J. Bacteriol., 183, 1069-1077.
[Crevillen 2003] Crevillen, P.; Ballicora, M.A.; Merida, A.; Preiss, J.; Romero, J.M. The different large subunit isoforms of Arabidopsis thaliana ADP-glucose pyrophosphorylase confer distinct kinetic and regulatory properties to the heterotetrameric enzyme (2003), J. Biol. Chem., 278, 28508-28515.
[Sikka 2001] Sikka, V.K.; Choi, S.B.; Kavakli, I.H.; Sakulsingharoj, C.; Gupta, S.; Ito, H.; Okita, T.W. Subcellular compartmentation and allosteric regulation of the rice endosperm ADPglucose pyrophosphorylase (2001), Plant Sci., 161, 461-468.
[Burger 2003] Burger, B.T.; Cross, J.M.; Shaw, J.R.; Caren, J.R.; Greene, T.W.; Okita, T.W.; Hannah, L.C. Relative turnover numbers of maize endosperm and potato tuber ADP-glucose pyrophosphorylases in the absence and presence of 3-phosphoglyceric acid (2003), Planta, 217, 449-456.
[Smidansky 2003] Smidansky, E.D.; Martin, J.M.; Hannah, L.C.; Fischer, A.M.; Giroux, M.J. Seed yield and plant biomass increases in rice are conferred by deregulation of endosperm ADP-glucose pyrophosphorylase (2003), Planta, 216, 656-664.
[Gomez-Casati 2002] Gomez-Casati, D.F.; Iglesias, A.A. ADP-glucose pyrophosphorylase from wheat endosperm. Purification and characterization of an enzyme with novel regulatory properties (2002), Planta, 214, 428-434.
[Tetlow 2003] Tetlow, I.J.; Davies, E.J.; Vardy, K.A.; Bowsher, C.G.; Burrell, M.M.; Emes, M.J. Subcellular localization of ADPglucose pyrophosphorylase in developing wheat endosperm and analysis of the properties of a plastidial isoform (2003), J. Exp. Bot., 54, 715-725.
[Wang 1998] Wang, S.M.; Lue, W.L.; Yu, T.S.; Long, J.H.; Wang, C.N.; Eimert, K.; Chen, J. Characterization of ADG1, an Arabidopsis locus encoding for ADPG pyrophosphorylase small subunit, demonstrates that the presence of the small subunit is required for large subunit stability (1998), Plant J., 13, 63-70.
[Johnson 2003] Johnson, P.E.; Patron, N.J.; Bottrill, A.R.; Dinges, J.R.; Fahy, B.F.; Parker, M.L.; Waite, D.N.; Denyer, K. A low-starch barley mutant, riso 16, lacking the cytosolic small subunit of ADP-glucose pyrophosphorylase, reveals the importance of the cytosolic isoform and the identity of the plastidial small subunit (2003), Plant Physiol., 131, 684-696.
[Crevillen 2005] Crevillen, P.; Ventriglia, T.; Pinto, F.; Orea, A.; Merida, A.; Romero, J.M. Differential pattern of expression and sugar regulation of Arabidopsis thaliana ADP-glucose pyrophosphorylase-encoding genes (2005), J. Biol. Chem., 280, 8143-8149.
[Ballicora 2004] Ballicora, M.A.; Iglesias, A.A.; Preiss, J. ADP-glucose pyrophosphorylase: A regulatory enzyme for plant starch synthesis (2004), Photosynth. Res., 79, 1-24.
[Lunn 2006] Lunn, J.E.; Feil, R.; Hendriks, J.H.; Gibon, Y.; Morcuende, R.; Osuna, D.; Scheible, W.R.; Carillo, P.; Hajirezaei, M.R.; Stitt, M. Sugar-induced increases in trehalose 6-phosphate are correlated with redox activation of ADPglucose pyrophosphorylase and higher rates of starch synthesis in Arabidopsis thaliana (2006), Biochem. J., 397, 139-148.
[Chen 2007] Chen, L.S.; Qi, Y.P. Dithiothreitol decreases in vitro activity of ADP-glucose pyrophosphorylase from leaves of apple (Malus domestica Borkh.) and many other plant species (2007), Phytochem. Anal., 18, 300-305.
[Ventriglia 2007] Ventriglia, T.; Ballicora, M.A.; Crevillen, P.; Preiss, J.; Romero, J.M. Regulatory properties of potato-Arabidopsis hybrid ADP-glucose pyrophosphorylase (2007), Plant Cell Physiol., 48, 875-880.
[Lee 2007] Lee, S.K.; Hwang, S.K.; Han, M.; Eom, J.S.; Kang, H.G.; Han, Y.; Choi, S.B.; Cho, M.H.; Bhoo, S.H.; An, G.; Hahn, T.R.; Okita, T.W.; Jeon, J.S. Identification of the ADP-glucose pyrophosphorylase isoforms essential for starch synthesis in the leaf and seed endosperm of rice (Oryza sativa L.) (2007), Plant Mol. Biol., 65, 531-546.
[Obana 2006] Obana, Y.; Omoto, D.; Kato, C.; Matsumoto, K.; Nagai, Y.; Kavakli, I.H.; Hamada, S.; Edwards, G.E.; Okita, T.W.; Matsui, H.; Ito, H. Enhanced turnover of transitory starch by expression of up-regulated ADP-glucose pyrophosphorylases in Arabidopsis thaliana (2006), Plant Sci., 170, 1-11.
[Georgelis 2008a] Georgelis, N.; Braun, E.L.; Hannah, L.C. Duplications and functional divergence of ADP-glucose pyrophosphorylase genes in plants (2008), BMC Evol. Biol., 8, 232.
[Meyer 2007] Meyer, F.D.; Talbert, L.E.; Martin, J.M.; Lanning, S.P.; Greene, T.W.; Giroux, M.J. Field evaluation of transgenic wheat expressing a modified ADP-glucose pyrophosphorylase large subunit (2007), Crop Sci., 47, 336-342.
[Roesti 2007b] Roesti, S.; Fahy, B.; Denyer, K. A mutant of rice lacking the leaf large subunit of ADP-glucose pyrophosphorylase has drastically reduced leaf starch content but grows normally (2007), Funct. Plant Biol., 34, 480-489.
[Ventriglia 2008] Ventriglia, T.; Kuhn, M.L.; Ruiz, M.T.; Ribeiro-Pedro, M.; Valverde, F.; Ballicora, M.A.; Preiss, J.; Romero, J.M. Two Arabidopsis ADP-glucose pyrophosphorylase large subunits (APL1 and APL2) are catalytic (2008), Plant Physiol., 148, 65-76.
[Nagai 2009] Nagai, Y.S.; Sakulsingharoj, C.; Edwards, G.E.; Satoh, H.; Greene, T.W.; Blakeslee, B.; Okita, T.W. Control of starch synthesis in cereals: metabolite analysis of transgenic rice expressing an up-regulated cytoplasmic ADP-glucose pyrophosphorylase in developing seeds (2009), Plant Cell Physiol., 50, 635-643.
[Dai 2010] Dai, Z. Activities of enzymes involved in starch synthesis in wheat grains differing in starch content (2010), Russ. J. Plant Physiol., 57, 74-78.
[Danishuddin 2011] Danishuddin, M.; Chatrath, R.; Singh, R. Insights of interaction between small and large subunits of ADP-glucose pyrophosphorylase from bread wheat (Triticum aestivum L.) (2011), Bioinformation, 6, 144-148.
[Lohot 2010] Lohot, V.; Sharma-Natu, P.; Pandey, R.; Ghildiyal, M. ADP-glucose pyrophosphorylase activity in relation to starch accumulation and grain growth in wheat cultivars (2010), Curr. Sci., 98, 426-430.
[Haedrich 2011] Haedrich, N.; Gibon, Y.; Schudoma, C.; Altmann, T.; Lunn, J.E.; Stitt, M. Use of TILLING and robotised enzyme assays to generate an allelic series of Arabidopsis thaliana mutants with altered ADP-glucose pyrophosphorylase activity (2011), J. Plant Physiol., 168, 1395-1405.
[Haedrich 2012] Haedrich, N.; Hendriks, J.H.; Koetting, O.; Arrivault, S.; Feil, R.; Zeeman, S.C.; Gibon, Y.; Schulze, W.X.; Stitt, M.; Lunn, J.E. Mutagenesis of cysteine 81 prevents dimerization of the APS1 subunit of ADP-glucose pyrophosphorylase and alters diurnal starch turnover in Arabidopsis thaliana leaves (2012), Plant J., 70, 231-242.
[Devi 2010] Devi, T.; Sarla, N.; Siddiq, E.; Sirdeshmukh, R. Activity and expression of adenosine diphosphate glucose pyrophosphorylase in developing rice grains: Varietal differences and implications on grain filling (2010), Plant Sci., 178, 123-129.
[Sarma 2014] Sarma, K.; Sen, P.; Barooah, M.; Choudhury, M.D.; Roychoudhury, S.; Modi, M.K. Structural comparison, substrate specificity, and inhibitor binding of AGPase small subunit from monocot and dicot: present insight and future potential (2014), BioMed Res. Int., 2014, 583606.
[Tuncel 2014] Tuncel, A.; Kawaguchi, J.; Ihara, Y.; Matsusaka, H.; Nishi, A.; Nakamura, T.; Kuhara, S.; Hirakawa, H.; Nakamura, Y.; Cakir, B.; Nagamine, A.; Okita, T.W.; Hwang, S.K.; Satoh, H. The rice endosperm ADP-glucose pyrophosphorylase large subunit is essential for optimal catalysis and allosteric regulation of the heterotetrameric enzyme (2014), Plant Cell Physiol., 55, 1169-1183.
[Mugford 2014] Mugford, S.T.; Fernandez, O.; Brinton, J.; Flis, A.; Krohn, N.; Encke, B.; Feil, R.; Sulpice, R.; Lunn, J.E.; Stitt, M.; Smith, A.M. Regulatory properties of ADP glucose pyrophosphorylase are required for adjustment of leaf starch synthesis in different photoperiods (2014), Plant Physiol., 166, 1733-1747.